# HOXB3
Organism: Homo sapiens
Identifier: P14651
Protein name: Homeobox protein Hox-B3

Regulation collected from pathway and interaction resources:
1. HMGB1 (High mobility group protein B1) activates HOXB3 [SIGNOR; PMID 8890171]
2. AR (Androgen receptor) regulates transcription of HOXB3 [HTRIdb; PMID 20610535]
3. Transcription factors without a cited paper, each induces transcription of HOXB3: ETS1 [ReMap, TFactS, DoRothEA confidence D]
4. hsa-miR-10b-5p targets the mRNA of HOXB3 [miRTarBase; PMID 27447302]
5. hsa-miR-218 targets the mRNA of HOXB3 [miRTarBase; PMID 22705304]
6. hsa-miR-7-5p targets the mRNA of HOXB3 [miRTarBase; PMID 22705304]

Intercellular roles and location: intracellular